tmem216 (ZFIN:ZDB-GENE-100818-1)
GO-CAM causal activity model. Organism: Danio rerio.

Annotated activities:
- tmem216 acts causally upstream of or within convergent extension involved in gastrulation [PMID 22152675]